Protein: Snph (syntaphilin)
Species: Mus musculus
Database: PhosphoSitePlus regulatory sites
Protein type: Membrane protein, integral; Vesicle
UniProt: AAI39793

Modified sites with a known effect (1):
- S71 phosphorylation: PPLTRTRsLMAMSLQ | function: molecular association, regulation | protein binding: STX1A (disrupted) | PMID 14985338
